References for The Brucella-Rhizobium Porin (BRP) Family (TC 1.B.4)

Cloeckaert, A., H.S. Debbarh, N. Vizcaino, E. Saman, G. Dubray, and M.S. Zygmunt. (1996). Cloning, nucleotide sequence, and expression of the Brucella melitensis bp26 gene coding for a protein immunogenic in infected sheep. FEMS Microbiol. Lett. 140: 139-144.
Cloeckaert, A., J.M. Verger, M. Grayon, and N. Vizcaino. (1996). Molecular and immunological characterization of the major outer membrane proteins of Brucella. FEMS Microbiol Lett. 145: 1-8.
Hohle, T.H., W.L. Franck, G. Stacey, and M.R. O'Brian. (2011). Bacterial outer membrane channel for divalent metal ion acquisition. Proc. Natl. Acad. Sci. USA 108: 15390-15395.
Jeanteur, D., J.H. Lakey, and F. Pattus. (1991). The bacterial porin superfamily: sequence alignment and structure prediction. Mol. Microbiol. 5: 2153-2164.
Jeanteur, D., J.H. Lakey, and F. Pattus. (1994). The porin superfamily: diversity and common features. In: Bacterial Cell Wall. Edited by Ghuysen, J.M., Hakenbeck, R. Elsevier, Amsterdam, pp. 363-380.
Nikaido, H. (1992). Porins and specific channels of bacterial outer membranes. Mol. Microbiol. 6: 435-442.
Paquet, J.Y., M.A. Diaz, S. Genevrois, M. Grayon, J.M. Verger, X. de Bolle, J.H. Lakey, J.J. Letesson, and A. Cloeckaert. (2001). Molecular, antigenic, and functional analyses of Omp2b porin size variants of Brucella spp. J. Bacteriol. 183: 4839-4847.
Paul, S., B.V. Peddayelachagiri, S. Nagaraj, J.J. Kingston, and H.V. Batra. (2018). Recombinant outer membrane protein 25c from Brucella abortus induces Th1 and Th2 mediated protection against Brucella abortus infection in mouse model. Mol Immunol 99: 9-18.
Schulz, G.E. (1996). Porins: general to specific, native to engineered passive pores. Curr. Opin. Struc. Biol. 6: 485-490.
Vizcaino, N., A. Cloeckaert, M.S. Zygmunt, and G. Dubray. (1996). Cloning, nucleotide sequence, and expression of the Brucella melitensis omp31 gene coding for an immunogenic major outer membrane protein. Infect Immun. 64: 3744-3751.